TES: innate immunity interactions
Curated in InnateDB. Organism: Homo sapiens.

- TES interacts with ELAVL1 (physical association; TES rna). anti bait coimmunoprecipitation, epithelial cell, cervical cancer cell line, PMID 19322201
- ZNF434 interacts with TES (physical association). anti tag coimmunoprecipitation, epithelial cell, embryonic kidney cell line, PMID 26186194